MNXR163055: Metabolism (Formation/Degradation) of TrpGluLeu

Reaction: L-leucine + L-glutamate + L-tryptophan = Tryptophanyl-Glutamyl-Leucine + 2 H2O
Mass and charge balanced.
Compounds:
- L-leucine (MNXM1106761; chebi:57427), C6H13NO2, charge 0, SMILES CC(C)C[C@H]([NH3+])C(=O)[O-]
- L-glutamate (MNXM741173; chebi:29985), C5H8NO4, charge -1, SMILES [NH3+][C@@H](CCC(=O)[O-])C(=O)[O-]
- L-tryptophan (MNXM741553; chebi:57912), C11H12N2O2, charge 0, SMILES [NH3+][C@@H](CC1=CNC2=C1C=CC=C2)C(=O)[O-]
- Tryptophanyl-Glutamyl-Leucine (MNXM744930; biggM:trpgluleu), C22H29N4O6, charge -1, SMILES CC(C)C[C@@H](NC(=O)[C@H](CCC(=O)[O-])NC(=O)[C@H](N)CC1=CNC2=C1C=CC=C2)C(=O)O
- H2O (WATER; mnx:WATER), H2O, charge 0, SMILES [H]O[H]

The same reaction in each source database:
- BiGG TRPGLULEUr (Metabolism (Formation/Degradation) of TrpGluLeu): L-Glutamate + L-Leucine + L-Tryptophan = 2 H2O H2O + Tryptophanyl-Glutamyl-Leucine
